Working model of OsWRKY53 in regulating rice tiller development and fine‐tuning SL signalling
OsWRKY53‐OsGT1 Module Regulates Rice Tiller Development and Is Involved in Fine‐Tuning Strigolactone Signaling. Jiaqi Tang, et al. Plant Biotechnol J. 2026 May;24(5). PMC13110158, F7

Working model of OsWRKY53 in regulating rice tiller development and fine‐tuning SL signalling. OsWRKY53 inhibits rice tillering by interacting with OsGT1 to co‐activate OsTB1 transcription. In SL signalling pathway, D53 oppositely regulates expression of OsTB1 through different partners. D53 can relieve OsIPA1‐mediated activation of OsTB1 expression and enhance OsBZR1‐dependent repression of OsTB1. OsIPA1 and OsBZR1 act as primary partners, whereas OsWRKY53 serves as a minor partner. OsWRKY53 is stabilised by D53 and contributes to OsTB1 activation, establishing a buffering mechanism that balances tillering and yield. Additionally, as a regulatory component of SL signalling, OsWRKY53 negatively modulates SL biosynthesis, further fine‐tuning the pathway. Created with BioRender (https://BioRender.com/woufypt)
